ZNF263: pathway-derived functional interactions
Reactome functional interaction network. Organism: Homo sapiens.

- ZNF263 acts on [expression control] ABL1, ACVR1, AHDC1, APBB2, ARID1B, ATM, BMPR1A, BPTF, BRD2, CDK13, CREB3L3, DBP, DENND4A, ECD, EGR1, EMX2, ETS2, ETV3, FOSL2, HDGF, HES7, HEXIM1, HIVEP2, HMGA2, ITGB1BP1, KHSRP, KLF9, KMT2D, LHX2, MACROH2A2, MAML3, MBD1, MED15, MEF2C, NCOA7, NPAT, NR2F1, NR2F2, ONECUT3, PAGR1, PAXBP1, PLPP3, POGK, POLR2A, PPARGC1B, PROX1, RNF14, SBNO2, SHOX2, SIRT2, SIX1, SMAD3, SMAD7, SNCA, SPI1, TAF5L, TBX1, TFAP2A, TFDP1, TGFB1, TGIF1, THAP7, TIAL1, TNFRSF1A, TP53, TSC22D4, ZNF260, ZNF302, ZNF34, ZNF462, ZNF467, ZNF593, ZNF646, ZNF668, ZNF740.
- ZNF263 is acted on by [expression control] TRIM28.